Pathway figure: Isorhamnetin Attenuated the Release of Interleukin-6 from Beta-Amyloid-Activated Microglia and Mitigated Interleukin-6-Mediated Neurotoxicity
Paper: Isorhamnetin Attenuated the Release of Interleukin-6 from β-Amyloid-Activated Microglia and Mitigated Interleukin-6-Mediated Neurotoxicity. Pei-Cih Wei, et al. Oxid Med Cell Longev. 2022;2022:3652402. PMC9499806, F8

Caption: The anti-inflammatory and neuroprotective effects of isorhamnetin on Alzheimer's disease. Aβ oligomers activate microglia to secrete IL-6, which further upregulates the TYK2/STAT1 pathway to increase production of reactive oxygen species (ROS), impair neurite outgrowth, and upregulate apoptosis on neurons (neuroinflammation). Isorhamnetin attenuates microglial activation and IL-6 secretion and downregulates the TYK2/STAT1 pathway to reduce IL-6-mediated neuroinflammation.
